MNXR119148: palmitoyl-CoA Z11-desaturase

Reaction: hexadecanoyl-CoA + 2 a reduced b-type cytochrome + O2 = (11Z)-hexadecenoyl-CoA + 2 an oxidized b-type cytochrome + 2 H2O
Not balanced or not checked.
EC numbers: 1.14.19.5 (acyl-CoA 11-(Z)-desaturase)

The same reaction in each source database:
- MetaCyc RXN-15112 (palmitoyl-CoA Z11-desaturase): palmitoyl-CoA + 2 a ferrocytochrome b5 + dioxygen + 2 H+ => (11Z)-hexadecenoyl-CoA + 2 a ferricytochrome b5 + 2 H2O
